Association between sorafenib and the MAPK cascade
Activation of JNK and high expression level of CD133 predict a poor response to sorafenib in hepatocellular carcinoma. S Hagiwara, et al. Br J Cancer. 2012 Jun 5;106(12):1997-2003. PMC3388555, F6

Association between sorafenib and the MAPK cascade. Sorafenib inhibits the Raf/ERK signalling pathway but not the JNK signalling pathway. The therapeutic efficacy of sorafenib would be limited when JNK is activated in HCCs. Treatment with sorafenib in combination with a JNK inhibitor might open promising therapeutic perspectives.
